A pathway in Escherichia coli.

Interactions (the order is not curated; it follows the arrows of the diagram):
1. NADP + Water => NAD + Phosphate (catalysed by NADP phosphatase)
2. NAD + Water => Nicotinamide ribotide + (Hydrogen Ion, Adenosine monophosphate) (catalysed by nudC)
3. Nicotinamide ribotide + Water => Nicotinamide riboside + Phosphate (catalysed by 5′-nucleotidase)
4. Nicotinamide riboside + Adenosine triphosphate => Nicotinamide ribotide + (Hydrogen Ion, ADP) (catalysed by nadR)
5. Nicotinamide ribotide + (Hydrogen Ion, Adenosine triphosphate) => NAD + Pyrophosphate (catalysed by nadR)

Genes and proteins (2): nadR, nudC

Metabolites: Phosphate, Water, Adenosine triphosphate, NADP, Nicotinamide ribotide, NAD, Hydrogen Ion, Adenosine monophosphate, Nicotinamide riboside, ADP, Pyrophosphate

This is the pathway: NAD salvage pathway II
Organism: Escherichia coli. WikiPathways WP2487.
Classified as: pyridine nucleotide biosynthetic pathway; purine salvage pathway; nicotinamide adenine dinucleotide biosynthetic pathway

This pathway is an NAD salvage pathway which proceeds via the intermediate nicotinamide riboside (N-ribosylnicotinamide, or NR). While the presence of this pathway has been suggested for several organisms including Escherichia coli [Kurnasov02], it is of particular importance to Haemophilus influenzae and other V-factor-dependent members of the Pasteurella family. These organisms lack the enzymes necessary for the de novo synthesis of NAD, as well as most of the enzymes for the more common NAD salvage pathway, and therefore require exogenous NAD supply in the form of one of the V-factor compounds, which include NADP, NAD, NMN, and NR. However, only the non-phosphorylated V factor, NR, can be transported across the inner membrane into the cytoplasm, where it can be converted to NAD and NADP [Kurnasov02]. Thus this pathway is critical for these organisms [MacInnes90].

Since NAD+, which is obtained from extracellular sources, is highly polar, it has to be hydrolyzed before it can be transported across the cytoplasmic membrane for final uptake. A key enzyme in this pathway is a periplasmic protein that hydrolyzes NAD+ to nicotinamide mononucleotide (NMN), and hydrolyzes NMN to nicotinamide riboside (NR) [Kemmer01]. The nicotinamide riboside thus formed is transported across the inner membrane into the cytoplasm, where it is it is converted back to NMN, and eventually, to NAD+.

The identity of the NR transporter has not been confirmed experimentally, but it is suggested that it is encoded by the pnuC gene, although earlier work with the PnuC protein of Salmonella enterica serovar Typhimurium suggested that it encodes the transport of NMN [Liu82, Kemmer01].

NADP+ is recycled in the same manner, following dephosphorylation to NAD+. In H. influenzae, this dephosphorylation is performed by the outer membrane glycoprotein e (P4), encoded by the hel gene.

While the pathway is predicted to be present in Enterobacteriaceae, it probably serves a minor role compared to de novo biosynthesis and the main NAD salvage cycle (NAD salvage pathway I). Some of the enzymatic activities associated with this pathway have been described in Enterobacteriaceae as early as 1951 [Rowen51], but it was only recently that the genes responsible for them were identified. Surprisingly, several activities were found to be functions of the multifunctional protein NadR, which was initially believed to have a role in regulation only [Raffaelli99, Kurnasov02].

source: http://biocyc.org/ECOLI/NEW-IMAGE?type=PATHWAY&object=NAD-BIOSYNTHESIS-II&detail-level=3

References:
- Kemmer G et al. (2001) NadN and e (P4) are essential for utilization of NAD and nicotinamide mononucleotide but not nicotinamide riboside in Haemophilus influenzae. J Bacteriol. PMID 11395461
- Kurnasov OV et al. (2002) Ribosylnicotinamide kinase domain of NadR protein: identification and implications in NAD biosynthesis. J Bacteriol. PMID 12446641
- Lin SJ et al. (2003) Nicotinamide adenine dinucleotide, a metabolic regulator of transcription, longevity and disease. Curr Opin Cell Biol. PMID 12648681
- Lin SJ et al. (2004) Calorie restriction extends yeast life span by lowering the level of NADH. Genes Dev. PMID 14724176
- Liu G et al. (1982) Nucleoside salvage pathway for NAD biosynthesis in Salmonella typhimurium. J Bacteriol. PMID 6216244
- MacInnes JI et al. (1990) The family Pasteurellaceae: modern approaches to taxonomy. Can J Vet Res. PMID 1694467
- Raffaelli N et al. (1999) The Escherichia coli NadR regulator is endowed with nicotinamide mononucleotide adenylyltransferase activity. J Bacteriol. PMID 10464228
- ROWEN JW et al. (1951) The phosphorolysis of nicotinamide riboside. J Biol Chem. PMID 14907738
- Commichau FM et al. (2008) Trigger enzymes: bifunctional proteins active in metabolism and in controlling gene expression. Mol Microbiol. PMID 18086213
- Fukuda C et al. (2007) NADP(H) phosphatase activities of archaeal inositol monophosphatase and eubacterial 3'-phosphoadenosine 5'-phosphate phosphatase. Appl Environ Microbiol. PMID 17616624
- Gerasimova AV et al. (2005) Evolution of the NadR regulon in Enterobacteriaceae. J Bioinform Comput Biol. PMID 16078372
- Kawai S et al. (2008) Structure and function of NAD kinase and NADP phosphatase: key enzymes that regulate the intracellular balance of NAD(H) and NADP(H). Biosci Biotechnol Biochem. PMID 18391451
- Lundquist R et al. (1971) Pyridine nucleotide metabolism in Escherichia coli. I. Exponential growth. J Biol Chem. PMID 5543676
- Ostrowski EA et al. (2008) The genetic basis of parallel and divergent phenotypic responses in evolving populations of Escherichia coli. Proc Biol Sci. PMID 18029306
- Tritz GJ et al. (1973) Recognition of a gene involved in the regulation of nicotinamide adenine dinucleotide biosynthesis. J Bacteriol. PMID 4349027